EC 2.1.1.178: 16S rRNA (cytosine(1407)-C(5))-methyltransferase

Class: Transferases (EC 2.-.-.-) > Transferring one-carbon groups (EC 2.1.-.-) > Methyltransferases (EC 2.1.1.-)
Reaction catalysed:
- cytidine(1407) in 16S rRNA + S-adenosyl-L-methionine = 5-methylcytidine(1407) in 16S rRNA + S-adenosyl-L-homocysteine + H(+)
Rhea reactions: cytidine(1407) in 16S rRNA + S-adenosyl-L-methionine = 5-methylcytidine(1407) in 16S rRNA + S-adenosyl-L-homocysteine + H(+) (RHEA:42756)
Comments:
- The enzyme specifically methylates cytosine(1407) at C(5) in 16S rRNA.

Swiss-Prot proteins (87 in 87 organisms):
- Aeromonas hydrophila subsp. hydrophila (strain ATCC 7966 / DSM 30187 / BCRC 13018 / CCUG 14551 / JCM 1027 / KCTC 2358 / NCIMB 9240 / NCTC 8049): rsmF (A0KKI5)
- Aeromonas salmonicida (strain A449): rsmF (A4SMI9)
- Aliivibrio fischeri (strain ATCC 700601 / ES114) (Vibrio fischeri): rsmF (Q5E5C7)
- Aliivibrio fischeri (strain MJ11) (Vibrio fischeri): rsmF (B5FE06)
- Aliivibrio salmonicida (strain LFI1238) (Vibrio salmonicida (strain LFI1238)): rsmF (B6ELC0)
- Citrobacter koseri (strain ATCC BAA-895 / CDC 4225-83 / SGSC4696): rsmF (A8AFL6)
- Cronobacter sakazakii (strain ATCC BAA-894) (Enterobacter sakazakii): rsmF (A7MKH5)
- Enterobacter sp. (strain 638): rsmF (A4WBJ4)
- Erwinia tasmaniensis (strain DSM 17950 / CFBP 7177 / CIP 109463 / NCPPB 4357 / Et1/99): rsmF (B2VJ83)
- Escherichia coli (strain 55989 / EAEC): rsmF (B7L7N7)
- Escherichia coli (strain ATCC 8739 / DSM 1576 / NBRC 3972 / NCIMB 8545 / WDCM 00012 / Crooks): rsmF (B1J0Q3)
- Escherichia coli (strain K12 / DH10B): rsmF (B1XHA3)
- Escherichia coli (strain K12 / MC4100 / BW2952): rsmF (C4ZZJ2)
- Escherichia coli (strain K12): rsmF (P76273)
- Escherichia coli (strain SE11): rsmF (B6IBR3)
- Escherichia coli (strain SMS-3-5 / SECEC): rsmF (B1LD37)
- Escherichia coli (strain UTI89 / UPEC): rsmF (Q1RAV2)
- Escherichia coli O127:H6 (strain E2348/69 / EPEC): rsmF (B7USL2)
- Escherichia coli O139:H28 (strain E24377A / ETEC): rsmF (A7ZMV8)
- Escherichia coli O157:H7: rsmF (Q8XCL9)
- Escherichia coli O157:H7 (strain EC4115 / EHEC): rsmF (B5YQX9)
- Escherichia coli O17:K52:H18 (strain UMN026 / ExPEC): rsmF (B7NBI3)
- Escherichia coli O1:K1 / APEC: rsmF (A1AC00)
- Escherichia coli O45:K1 (strain S88 / ExPEC): rsmF (B7MBP2)
- Escherichia coli O6:H1 (strain CFT073 / ATCC 700928 / UPEC): rsmF (Q8FGS9)
- Escherichia coli O6:K15:H31 (strain 536 / UPEC): rsmF (Q0TGZ7)
- Escherichia coli O7:K1 (strain IAI39 / ExPEC): rsmF (B7NS84)
- Escherichia coli O8 (strain IAI1): rsmF (B7M2B1)
- Escherichia coli O81 (strain ED1a): rsmF (B7MVW5)
- Escherichia coli O9:H4 (strain HS): rsmF (A8A133)
- Escherichia fergusonii (strain ATCC 35469 / DSM 13698 / CCUG 18766 / IAM 14443 / JCM 21226 / LMG 7866 / NBRC 102419 / NCTC 12128 / CDC 0568-73): rsmF (B7LPL0)
- Klebsiella pneumoniae subsp. pneumoniae (strain ATCC 700721 / MGH 78578): rsmF (A6TB06)
- Klebsiella variicola (strain 342) (Klebsiella pneumoniae): rsmF (B5XQ35)
- Pectobacterium atrosepticum (strain SCRI 1043 / ATCC BAA-672) (Erwinia carotovora subsp. atroseptica): rsmF (Q6D4C8)
- Pectobacterium carotovorum subsp. carotovorum (strain PC1): rsmF (C6DFU6)
- Photobacterium profundum (strain SS9): rsmF (Q6LQU5)
- Pseudoalteromonas translucida (strain TAC 125): rsmF (Q3IHA0)
- Psychromonas ingrahamii (strain DSM 17664 / CCUG 51855 / 37): rsmF (A1SWV0)
- Salmonella agona (strain SL483): rsmF (B5F3P3)
- Salmonella arizonae (strain ATCC BAA-731 / CDC346-86 / RSK2980): rsmF (A9MNH4)
- Salmonella choleraesuis (strain SC-B67): rsmF (Q57NF9)
- Salmonella dublin (strain CT_02021853): rsmF (B5FTI4)
- Salmonella enteritidis PT4 (strain P125109): rsmF (B5R2S1)
- Salmonella gallinarum (strain 287/91 / NCTC 13346): rsmF (B5R8V2)
- Salmonella heidelberg (strain SL476): rsmF (B4TKI0)
- Salmonella newport (strain SL254): rsmF (B4SV89)
- Salmonella paratyphi A (strain AKU_12601): rsmF (B5BHA6)
- Salmonella paratyphi A (strain ATCC 9150 / SARB42): rsmF (Q5PHN5)
- Salmonella paratyphi B (strain ATCC BAA-1250 / SPB7): rsmF (A9MV57)
- Salmonella paratyphi C (strain RKS4594): rsmF (C0Q2Y5)
- Salmonella schwarzengrund (strain CVM19633): rsmF (B4TY18)
- Salmonella typhi: rsmF (Q8Z662)
- Salmonella typhimurium (strain LT2 / SGSC1412 / ATCC 700720): rsmF (Q8ZNZ2)
- Serratia proteamaculans (strain 568): rsmF (A8GDM6)
- Shewanella amazonensis (strain ATCC BAA-1098 / SB2B): rsmF (A1S788)
- Shewanella baltica (strain OS155 / ATCC BAA-1091): rsmF (A3D5D5)
- Shewanella baltica (strain OS185): rsmF (A6WP46)
- Shewanella baltica (strain OS195): rsmF (A9L4E6)
- Shewanella baltica (strain OS223): rsmF (B8E968)
- Shewanella denitrificans (strain OS217 / ATCC BAA-1090 / DSM 15013): rsmF (Q12MJ8)
- Shewanella frigidimarina (strain NCIMB 400): rsmF (Q081I3)
- Shewanella halifaxensis (strain HAW-EB4): rsmF (B0TIZ6)
- Shewanella loihica (strain ATCC BAA-1088 / PV-4): rsmF (A3QDA2)
- Shewanella oneidensis (strain ATCC 700550 / JCM 31522 / CIP 106686 / LMG 19005 / NCIMB 14063 / MR-1): rsmF (Q8EDY2)
- Shewanella pealeana (strain ATCC 700345 / ANG-SQ1): rsmF (A8H3W2)
- Shewanella piezotolerans (strain WP3 / JCM 13877): rsmF (B8CPH7)
- Shewanella putrefaciens (strain CN-32 / ATCC BAA-453): rsmF (A4Y7J8)
- Shewanella sediminis (strain HAW-EB3): rsmF (A8FWM8)
- Shewanella sp. (strain ANA-3): rsmF (A0KW34)
- Shewanella sp. (strain MR-4): rsmF (Q0HJM6)
- Shewanella sp. (strain MR-7): rsmF (Q0HVX2)
- Shewanella sp. (strain W3-18-1): rsmF (A1RIZ0)
- Shewanella woodyi (strain ATCC 51908 / MS32): rsmF (B1KQN1)
- Shigella boydii serotype 18 (strain CDC 3083-94 / BS512): rsmF (B2U477)
- Shigella boydii serotype 4 (strain Sb227): rsmF (Q321Y0)
- Shigella dysenteriae serotype 1 (strain Sd197): rsmF (Q32F19)
- Shigella flexneri: rsmF (Q83RJ3)
- Shigella flexneri serotype 5b (strain 8401): rsmF (Q0T529)
- Shigella sonnei (strain Ss046): rsmF (Q3Z2H4)
- Thermus thermophilus (strain ATCC 27634 / DSM 579 / HB8): rsmF (Q5SII2)
- Vibrio atlanticus (strain LGP32) (Vibrio splendidus (strain Mel32)): rsmF (B7VNJ8)
- Vibrio campbellii (strain ATCC BAA-1116): rsmF (A7N0K6)
- Vibrio cholerae serotype O1 (strain ATCC 39315 / El Tor Inaba N16961): rsmF (Q9KRY1)
- Vibrio cholerae serotype O1 (strain M66-2): rsmF (C3LMI5)
- Vibrio parahaemolyticus serotype O3:K6 (strain RIMD 2210633): rsmF (Q87PA5)
- Vibrio vulnificus (strain CMCP6): rsmF (Q8D9F3)
- Vibrio vulnificus (strain YJ016): rsmF (Q7MKY6)
